Erythromycin Estolate
Rattus norvegicus, Comparative Toxicogenomics Database, MeSH D004918

Erythromycin Estolate results in decreased expression of mRNA:
- Aspm, Aurkb, Cacna1i, Ca1, Ccn2, Ccna2, Ccnb1, Cdca3, Cdk1, Cenpw, Ect2, Fam111a, G6pc1, Hmmr, Ip6k2, Kif20b, Kif23, Kif2c, Lpin1, Myc, Ncaph, Noct, Nusap1, Obp3, Pclaf, Pcmtd1, Pdk4, Per1, Pfkfb3, Rad51, Rrm2, Shcbp1, Slc38a2, Spc25, Tgfb3, Tmcc1, Tnfaip3, Tsc22d3, Zfp354a (PMID 24412560)
- Abcb11, Acadm, Acly, Acsl1, Aldh3a2, Apex1, Cat, Ceacam1, Cyb5r3, Cyp2d3, Fads1, Fasn, Fmo1, Gck, Gpx1, Gstm3, Hibadh, Lipc, Maob, Nfkbib, Otc, Pklr, Pygl, Slco1b2, Spin2b, Srebf1, Thrsp, Tp53, Ttr, Txnrd1 (PMID 17522070)
- Bax (PMID 12883083)

Erythromycin Estolate results in increased expression of mRNA:
- Abcb1a, Abcg5, Abcg8, Aldh1a1, Aspm, Aurkb, Ccna2, Ccnb1, Cdca3, Cdk1, Cenpw, Ces2, Chd2, Cyp1a1, Cyp3a9, Cyp8b1, Dut, Ect2, Fam111a, Gpx2, Hmmr, Igf2r, Igfbp2, Isy1, Kif20b, Kif23, Kif2c, Ncaph, Nusap1, Pclaf, Rad51, Rrm2, Serpina7, Sertad3, Shcbp1, Slco1a4, Spc25, Spink1, Styxl1, Sugt1, Ugt2a1, Zc3h13, Zfp574 (PMID 24412560)
- ABCB1, Abcc3, Btg2, Calu, Ctsl, Ddit3, Fabp1, Fga, Fgb, Gadd45a, Igfbp1, Krt18, Lbp, Lgals3, Lpl, Mir16-2, Myc, S100a8, S100a9, Stat3, Timp1, Tnfrsf1a (PMID 17522070)
- Bcl2, Cyp3a23-3a1 (PMID 12883083)

Effects on cell and tissue processes:
- Erythromycin Estolate affects amino acid biosynthetic process, in Liver (PMID 24412560)
- Erythromycin Estolate affects arachidonic acid metabolic process, in Liver (PMID 24412560)
- Erythromycin Estolate affects cell cycle, in Liver (PMID 24412560)
- Erythromycin Estolate affects glycogen metabolic process, in Liver (PMID 24412560)
- Erythromycin Estolate affects linoleic acid metabolic process, in Liver (PMID 24412560)
- Erythromycin Estolate affects nucleotide metabolic process, in Liver (PMID 24412560)
- Erythromycin Estolate affects response to oxidative stress, in Liver (PMID 24412560)
- Erythromycin Estolate affects signal transduction by p53 class mediator, in Liver (PMID 24412560)
- Erythromycin Estolate affects sucrose metabolic process, in Liver (PMID 24412560)
- Erythromycin Estolate affects transport, in Liver (PMID 24412560)
